# HEBP1 (heme binding protein 1)

Organism: Homo sapiens
Source: OmniPath curated transcription factor targets

Targets, with the resources that list them (1):
- KMT2B (lysine methyltransferase 2B): KEGG
